Text mining of the figure suggests these Homo sapiens genes: CIT, APC, CD4

Caption: Mechanistic overview of gliadin-induced immune activation and the modulatory roles of conditionally essential amino acids, cysteine, and tyrosine in celiac disease. In genetically susceptible individuals, gliadin peptides from dietary gluten reach the intestinal lamina propria through compromised epithelial barrier integrity. These peptides are deamidated by tTG2, which increases their immunogenicity. APCs present the resulting deamidated peptides via HLA-DQ2 molecules to CD4⁺ T cells. This antigen recognition triggers Th1 and Th2 immune responses, driving inflammation and mucosal damage. Within the intestinal epithelium, specific CEAAs, Cys, and Tyr, including Cys, Gly, Asn, Gln, Asp, and Glu, support barrier restoration by enhancing TJ integrity, while Cys, Gly, Gln, and Asp also inhibit oxidative stress. Arg may contribute via the iNOS pathway, producing NO acting as pro-inflammatory mediator. Additionally, Gln and Asp exert beneficial effects on gut microbiota composition. Tyr serves as a precursor for dopamine, norepinephrine, epinephrine, and serotonin. Altered Tyr metabolism may impair neurotransmitter synthesis, potentially contributing to CNS symptoms in untreated patients. Glu also contributes to the neurological manifestations of CD (tTG2 Tissue transglutaminase 2, Pro Proline, Ser serine, Tyr tyrosine, Gln glutamine, Glu glutamate, Gly glycine, Cys cysteine, Asp aspartate, Asn asparagine, Arg arginine, iNOS inducible nitric oxide synthase, NO nitric oxide, CIT citrulline, APC antigen-presenting cell, HLA-DQ2 human leukocyte antigen DQ2, CD4⁺ cluster of differentiation 4 positive T cell, Th1/Th2 T-helper cell subsets, IL-15 Interleukin-15, TJ tight junctions, CNS central nervous system)
Paper: Impacts of conditionally essential amino acids, cysteine, and tyrosine on intestinal inflammation in celiac disease. Mohadeseh Mahmoudi Ghehsareh, et al. Amino Acids. 2025 Nov 21;58(1). PMC12698789, F1
Pathway figure: Mechanistic overview of gliadin-induced immune activation and the modulatory roles of conditionally essential amino acids, cysteine, and tyrosine in celiac disease
